Reaction: 2 GDP + a neolactoside VI(2)-alpha-Fuc,IV(6)-beta-[Fuc-alpha-(1->2)-Gal-beta-(1->4)-GlcNAc]-nLc6Cer(d18:1(4E)) = 2 GDP-L-fucose + I-antigen
Not balanced or not checked.
Compounds:
- GDP (MNXM1103285; chebi:58189), C10H12N5O11P2, charge -3, SMILES NC1=NC2=C(N=CN2[C@@H]2O[C@H](COP(=O)([O-])OP(=O)([O-])[O-])[C@@H](O)[C@H]2O)C(=O)N1
- a neolactoside VI(2)-alpha-Fuc,IV(6)-beta-[Fuc-alpha-(1->2)-Gal-beta-(1->4)-GlcNAc]-nLc6Cer(d18:1(4E)) (MNXM41358; chebi:61644), C85H145N4O51*, charge 0, SMILES [*]C(=O)N[C@@H](CO[C@@H]1O[C@H](CO)[C@@H](O[C@@H]2O[C@H](CO)[C@H](O)[C@H](O[C@@H]3O[C@H](CO)[C@@H](O[C@@H]4O[C@H](CO[C@@H]5O[C@H](CO)[C@@H](O[C@@H]6O[C@H](CO)[C@H](O)[C@H](O)[C@H]6O[C@@H]6O[C@@H](C)[C@@H](O)[C@@H](O)[C@@H]6O)[C@H](O)[C@H]5NC(C)=O)[C@H](O)[C@H](O[C@@H]5O[C@H](CO)[C@@H](O[C@@H]6O[C@H](CO)[C@H](O)[C@H](O)[C@H]6O[C@@H]6O[C@@H](C)[C@@H](O)[C@@H](O)[C@@H]6O)[C@H](O)[C@H]5NC(C)=O)[C@H]4O)[C@H](O)[C@H]3NC(C)=O)[C@H]2O)[C@H](O)[C@H]1O)[C@H](O)/C=C/CCCCCCCCCCCCC
- GDP-L-fucose (MNXM1364175; chebi:17009), C16H25N5O15P2, charge 0, SMILES C[C@@H]1OC(OP(=O)(O)OP(=O)(O)OC[C@H]2O[C@@H](N3C=NC4=C3N=C(N)NC4=O)[C@H](O)[C@@H]2O)[C@@H](O)[C@H](O)[C@@H]1O
- I-antigen (MNXM164839; biggM:galacglcgalacglcgal14acglcgalgluside_cho)

The same reaction in each source database:
- BiGG: 2 GDP C10H12N5O11P2 + 2 H+ + (Gal)4 (Glc)1 (GlcNAc)3 (LFuc)2 (Cer)1 = 2 GDP-L-fucose + I-antigen

Names: Galactoside 2-alpha-L-fucosyltransferase 1

Source identifiers: BiGG FUT18g_cho
MetaNetX MNXR99732
